Cited4 (MGI:MGI:1861694)
GO-CAM causal activity model. Organism: Mus musculus.

Annotated activities:
- Cited4 acts causally upstream of or within positive regulation of DNA-templated transcription [direct assay: PMID 12504852]
- Cited4 has transcription coactivator activity [physical interaction: PMID 12504852]
Other statements:
- Cited4 (located in cytoplasm (part of mammary gland)) [direct assay: PMID 12504852]
- Cited4 (located in nucleus (part of mammary gland)) [direct assay: PMID 12504852]